Participants:
- decanoyl-[ACP]: GENERIC:9640; reactive part O-(S-decanoylpantetheine-4'-phosphoryl)-L-serine residue (CHEBI:78468)
- H2O [water]: CHEBI:15377; formula H2O, charge 0; SMILES O
- decanoate: CHEBI:27689; formula C10H19O2, charge -1; SMILES CCCCCCCCCC(=O)[O-]
- holo-[ACP]: GENERIC:9685; reactive part O-(pantetheine-4'-phosphoryl)-L-serine residue (CHEBI:64479)
- H(+) [hydron]: CHEBI:15378; formula H, charge 1; SMILES [H+]
Reaction SMILES (left to right): *N[C@@H](COP(=O)([O-])OCC(C)(C)[C@@H](O)C(=O)NCCC(=O)NCCSC(=O)CCCCCCCCC)C(*)=O.[H]O[H]>>CCCCCCCCCC(=O)[O-].*N[C@@H](COP(=O)([O-])OCC(C)(C)[C@@H](O)C(=O)NCCC(=O)NCCS)C(*)=O.[H+]
Status: approved, chemically balanced.

Enzymes curated in Swiss-Prot (1 proteins, 1 organisms):
- Cuphea viscosissima (Blue waxweed): FATB1, Acyl-[acyl-carrier-protein] hydrolase FATB1, chloroplastic (G3ESU9; physiological direction left-to-right; experimental; PMID:21831316, PMID:29491418, PMID:30409825)

Literature: PMID:16107329

These participants make up RHEA:30115: decanoyl-[ACP] + H2O = decanoate + holo-[ACP] + H(+)
Gene Ontology function: GO:0016297 fatty acyl-[ACP] hydrolase activity
Cross-references: KEGG R08158
Specific form of: a fatty acyl-[ACP] + H2O = a fatty acid + holo-[ACP] + H(+) (RHEA:44596)
